CENATAC
Organism: Homo sapiens
Identifier: Q86UT8
Protein name: Centrosomal AT-AC splicing factor

Regulation collected from pathway and interaction resources:
1. Binding partners, no direction known: TXNL4B [HINT, HuRI, IntAct; PMID 33961781, 32296183]

Intercellular roles and location: intracellular